Kinetic measurements of one enzymatic reaction
Mus musculus: Acyltransferases (EC 2.3.1).
  forward direction; rate law Michaelis-Menten; recombinant; pH 8, 37 °C; Vmax 2.658e-06 mol s^-1 g^-1, concentration(Taurine) 0.05 M, Km(Palmitoyl-CoA) 1.1e-05 M, concentration(Palmitoyl-CoA) 5e-06 to 5e-05 M

Reaction: Palmitoyl-CoA + Taurine <-> Coenzyme A + N-Palmitoyl taurine (SABIO-RK)